Possible Homo sapiens genes, matched automatically to the figure's text: SRC, TF, SP1

Caption: ERα subcellular localization allows the activation of both nuclear and membrane-initiated signaling pathways. This schematic representation first indicates the mechanistically distinct molecular pathways used by ERα to regulate gene transcription. The classical pathway (blue arrows) sequentially includes ligand (17β-estradiol, E2) activation of cytosolic ERα bound to heat shock protein 90 (Hsp90), ERα dimerization, and direct DNA binding to estrogen response elements (ERE). The tethered pathway (middle) depends on protein–protein interaction with other transcription factors following ERα ligand activation. In that case, gene regulation relies on indirect DNA binding on AP1/SP1 sites (through such interactions with other transcription factors). The membrane-initiated signal (MISS) pathway, also known as nongenomic pathway (green arrows), is mediated by a small pool of ERα localized close to the plasma membrane through ERα posttranslational modifications such as palmitoylation of Cys447 (human) or Cys551 (mouse) and direct interaction with caveolin-1. Upon E2 activation, membrane ERα interacts with protein kinases (Src and PI3K) or G-coupled protein αi (Gαi), leading to distinct signaling cascades (Akt, PKA, ERK1/2), and activation of endothelial NO synthase (eNOS). Grey arrows indicate the possible impact of the MISS pathway on nuclear/genomic pathways.
Paper: Estrogen receptor subcellular localization and cardiometabolism. Pierre Gourdy, et al. Mol Metab. 2018 Sep;15:56-69. PMC6066739, F1
Pathway figure: ERA subcellular localization allows the activation of both nuclear and membrane-initiated signaling pathways
